Pathway figure: SIMPLE: A new regulator of endosomal trafficking and signaling in health and disease
Paper: SIMPLE: A new regulator of endosomal trafficking and signaling in health and disease. Lih-Shen Chin, et al. Commun Integr Biol. 2013 May 1;6(3):e24214. PMC3656027, F1
Candidate Homo sapiens genes, from OCR of the figure and alias matching: LITAF, TTN, PSAP, MTCH1, SFTPA1, SFTPA2

Caption: Figure 1. Endosomal trafficking and signaling dysregulation as a potential pathogenic mechanism in CMT and other diseases that involve SIMPLE dysfunction. (A) Domain structure of SIMPLE and mutations found in CMT1C patients. PSAP, predicted TSG101-binding site; PPSY, predicted NEDD4-binding site; C-rich domain, cysteine-rich domain; TMD, predicted transmembrane domain. The locations of CMT1C-linked SIMPLE mutations are indicated on the domain structure. (B) Potential pathogenic roles of SIMPLE dysfunction in CMT, cancer, obesity and inflammatory bowel diseases. Our recent work suggests a pathogenic pathway by which CMT1C-linked SIMPLE mutations- cause demyelinating peripheral neuropathy by disrupting endosome-to-lysosome trafficking and signaling attenuation of NRG1-activated ErbB2/ErbB3 receptors and consequently prolonging their signaling to downstream pathways in Schwann cells (colored in pink). Downregulation of SIMPLE expression found in several types of cancer- may contribute to the process of malignant transformation by impairing endosome-to-lysosome trafficking and signaling attenuation of mitogenic signaling receptors (colored in lavender). Upregulation of SIMPLE expression found in obesity and inflammatory bowel diseases may contribute to the pathogenesis or progression of these diseases by altering endosomal trafficking and intracellular signaling (colored in blue).
